Organism: Homo sapiens

Receptors in cell-cell communication lists:
FFAR2 (Free fatty acid receptor 2): listed by MEBOCOST; metabolite receptor; PMID 31685604
SLC16A1 (Monocarboxylate transporter 1): listed by MEBOCOST; metabolite transporter; PMID 25390740, 35729663, 23506875
SLC16A3 (Monocarboxylate transporter 4): listed by MEBOCOST; metabolite transporter; PMID 32144120, 23506875
SLC16A7 (Monocarboxylate transporter 2): listed by MEBOCOST; metabolite transporter; PMID 22131303

Ligand: Acetoacetic acid